MSL5 (SGD:S000004106)
GO-CAM causal activity model. Organism: Saccharomyces cerevisiae S288C.

Annotated activities:
- MSL5 acts in mRNA splicing, via spliceosome [PMID 9182766]
- MSL5 has pre-mRNA branch point binding [PMID 9182766]
- MSL5 has zinc ion binding [PMID 30358795]
Other statements:
- MSL5 (located in cytosol) [PMID 22932476]
- MSL5 (located in nucleus) [PMID 22932476]
- MSL5 (part of commitment complex) [PMID 9150140]